MYO3A (myosin IIIA)
Signalling relations curated in SPIKE. Organism: Homo sapiens.

Member of: Myo (family)
Interacts with: MPDZ [PMID 18973575]; GCOM1 (Y2H) [PMID 16169070]; PRMT5; EPCAM; GFAP [PMID 18602179]; ESPN [PMID 19287378]; MYH9 [PMID 16862555]; CAD [PMID 12927282]; COPG1; FUS [PMID 19558455]; ALDH1L2; POLR2M (IP) [PMID 16169070]; CCT6A; LYZ; DCTN1 [PMID 17932487]; ALDH1L1